Reaction pattern (SMIRKS) and its reactant and product patterns
[#8:12]([H])-[c:7]1[c:2]([c:3][c;R1:4][c:5]2[c:15][c:14][c:13][c:16][c:6]12)-[#6:1](-[#8-:9])=[O:8]
[#8-:9]-[#6:1](=[O:8])-[#6:2](=O)\[#6:3]=[#6:4]\[c:5]1[c:15][c:14][c:13][c:16][c:6]1-[#6:7](-[#8-:12])=O

Rule 2-Hydroxy-5-aminobenzoate derivate + 2-Hydroxy-5-nitrobenzoate derivative + Hydroxy-2-naphthoate > 4-Amino-6-oxohepta-2,4-dienedioate derivative + 4-Nitro-6-oxohepta-2,4-dienedioate derivative + 6-Carboxy-2,4-dien-2-oxoproponate benzyl derivative: [#8:12]([H])-[c:7]1[c:2]([c:3][c;R1:4][c:5]2[c:15][c:14][c:13][c:16][c:6]12)-[#6:1](-[#8-:9])=[O:8]>>[#8-:9]-[#6:1](=[O:8])-[#6:2](=O)\[#6:3]=[#6:4]\[c:5]1[c:15][c:14][c:13][c:16][c:6]1-[#6:7](-[#8-:12])=O